Pathway figure: Connections of Wnt pathway components with cell cycle and centrosome: side effects or a hidden logic?
Paper: The connections of Wnt pathway components with cell cycle and centrosome: side effects or a hidden logic?. Vítĕzslav Bryja, et al. Crit Rev Biochem Mol Biol. 2017 Dec;52(6):614-637. PMC6047740, F1
Automatic matches of the figure's words to Mus musculus gene names (unchecked): Apc, Ctnnb1, Bc1

Caption: During OFF state destruction complex consisting of Axin, APC and GSK-3β phosphorylates β-catenin and marks it for subsequent degradation via ubiquitin proteasome pathway. At the same time, transcription factors from the TCF/LEF family remain bound to repressors such as Groucho, blocking the transcription of Wnt target genes. Cascade is activated after binding of Wnt ligand to Frizzled (Fzd) receptor. Subsequently, both DVL and Lrp6 associate to Fzd. Intracellular residues of Lrp6 are phosphorylated and become a site of attachment for scaffold protein Axin, which can no longer serve as assembly site for destruction complex, which is thus desintegrated. It should be noted that phosphorylated Lrp6, DVL Axin together with other proteins form a structures dubbed signalosomes that ‘attract’ each other and amplify the Wnt signal. As a result, β-catenin is no longer degraded, and accumulates in the cytoplasm. After reaching a certain threshold, it is translocated to nucleus where it binds to TCF/LEF family of transcription factors, replaces resident repressors thereby co-activating transcription of its target genes.
